Metabolism of cofactors

Organism: Homo sapiens
Source: Reactome R-HSA-8978934; GO: metabolic process (GO:0008152)

Many proteins depend for their activity on cofactors, associated ions and small molecules. This module contains annotations of processes involved in the synthesis of cofactors, either de novo or from essential molecules consumed in the diet (vitamins), as well as regeneration of active forms of cofactors (Lipmann 1984).
References, PMID: 6383192

Parent pathway: Metabolism of vitamins and cofactors
Sub-pathways:
- Tetrahydrobiopterin (BH4) synthesis, recycling, salvage and regulation
- Ubiquinol biosynthesis
- NADPH regeneration

Genes (sub-pathways included) (25): ACO1, AKT1, CALM1, COQ2, COQ3, COQ4, COQ5, COQ6, COQ7, COQ8A, COQ8B, COQ9, DHFR, GCH1, GCHFR, HPDL, HSP90AA1, IDH1, NOS3, PDSS1, PDSS2, PRKG2, PTS, SPR, STARD7